NRA 0045
Homo sapiens, Comparative Toxicogenomics Database, MeSH C106996

NRA 0045 binds to protein alternative form:
- DRD4 (PMID 9223539)
